Organism: Homo sapiens
Source: PhosphoSitePlus regulatory sites

Modified sites with a known effect (2):
- T138 phosphorylation: NELGENLtDEELQEM | domain EF-hand_7 | function: molecular association, regulation | protein binding: G-beta 1 (disrupted); SFI1 (disrupted) | PMID 24918055
- S170 phosphorylation: LRIMKKTsLY_____ | function: molecular association, regulation; protein conformation | protein binding: SFI1 (disrupted) | PMID 30682474

Protein: CETN1 (centrin 1)
UniProt: Q12798
